EC 3.5.1.3: omega-amidase (BRENDA) (part 1 of 2)
Reaction: a monoamide of a dicarboxylate + H2O = a dicarboxylate + NH3
Class: Hydrolases > Acting on carbon-nitrogen bonds, other than peptide bonds > In linear amides
Synonyms: alpha-keto acid omega-amidase, alpha-keto acid-omega-amidase, amidase, omega, dicarboxylate omega-amidase, NIT2, Nit2/omega-amidase, nitrilase-like protein 2, omega-amidase/Nit2, omega-amido dicarboxylate amidohydrolase
BRENDA pathways: aspartate and asparagine metabolism; glutamate and glutamine metabolism
KEGG pathways: Alanine, aspartate and glutamate metabolism; Biosynthesis of secondary metabolites; Cyanoamino acid metabolism
MetaCyc pathways: L-asparagine degradation I; L-asparagine degradation II; L-asparagine degradation III (mammalian); S-methyl-5-thio-alpha-D-ribose 1-phosphate degradation I; nicotine degradation I (pyridine pathway); superpathway of L-aspartate and L-asparagine biosynthesis

Cooper, A.J.L.; Duffy, T.E.; Meister, A. alpha-Keto acid omega-amidase from rat liver (1985), Methods Enzymol., 113, 350-358.
Organisms: Embryophyta, Mus musculus, Saccharomyces cerevisiae, Homo sapiens, Rattus norvegicus
Protein: human [Homo sapiens]; Wistar rat; liver, contains isozymic forms, mitochondrial and cytosolic, of omega-amidase [Rattus norvegicus]
Reaction and mechanism: a monoamide of a dicarboxylate + H2O = a dicarboxylate + NH3 (catalytic sequence involves two steps and an acyl-enzyme intermediate) [Rattus norvegicus]
Natural substrates and products: 2-oxoglutaramate + H2O -> 2-oxoglutarate + NH3 (alpha-ketoglutaramate) [Mus musculus, Homo sapiens, Rattus norvegicus, Saccharomyces cerevisiae, Embryophyta]; enzyme of glutamine-transaminase-omega-amidase pathway, role in degradation of glutamine [Homo sapiens, Rattus norvegicus]
Substrates and products: 2-oxosuccinamate + H2O -> 2-oxosuccinate + NH3 (alpha-ketosuccinamate) [Rattus norvegicus]; delta-ethyl 2-oxoglutarate + H2O -> ? [Rattus norvegicus]; delta-methyl 2-oxoglutarate + H2O -> ? [Rattus norvegicus]; gamma-ethyl 2-oxoglutarate + H2O -> ? [Rattus norvegicus]; gamma-methyl 2-oxoglutarate + H2O -> ? [Rattus norvegicus]; glutaramate + H2O -> glutarate + NH3 [Rattus norvegicus]; glutarate + H2O -> ? [Rattus norvegicus]; substrate specificity [Rattus norvegicus]; hydrolyzes monomethyl and monoethyl esters of alpha-ketoglutarate, gamma-ester, glutarate, succinate, and p-chloro, p-methyl, and unsubstituted phenyl esters of glutarate [Rattus norvegicus]; catalytic sequence involves two steps and an acyl enzyme intermediate [Rattus norvegicus]; catalyzes hydroxaminolysis and transamidation reactions with esters and amides [Rattus norvegicus]; p-chlorophenyl glutarate + H2O -> ? [Rattus norvegicus]; p-methylphenyl glutarate + H2O -> ? [Rattus norvegicus]; phenyl glutarate + H2O -> ? [Rattus norvegicus]; succinamate + H2O -> succinic acid + NH3 [Rattus norvegicus]; succinate + H2O -> ? [Rattus norvegicus]
Metals and ions: no effect of Ca2+, no activation with 50 mM CaCl2, toward substrates alpha-ketoglutaramate or alpha-ketosuccinamate [Rattus norvegicus]
Inhibitors (-): 5,5'-dithiobis-(2-nitrobenzoic acid) (Ellman's reagent) [Rattus norvegicus]; glycylglycine (competitive inhibitor, Ki: 5 mM) [Rattus norvegicus]; iodoacetamide [Rattus norvegicus]; iodoacetate [Rattus norvegicus]; N-ethylmaleimide [Rattus norvegicus]; NH4+ (Ki: 10 mM) [Rattus norvegicus]; p-mercuribenzoate [Rattus norvegicus]; sulfhydryl reagents [Rattus norvegicus]
KM: 0.01 mM for 2-Oxoglutaramate (true Km of omega-amidase for alpha-ketoglutaramate open-chain structure may be of the order of 0.01 mM) [Rattus norvegicus]; 3 mM for 2-Oxoglutaramate (pH 8.5, only 0.3% of alpha-ketoglutaramate exists in open-chain structure) [Rattus norvegicus]; 3.8 mM for 2-oxosuccinamate [Rattus norvegicus]
Specific activity: 17.67 µmol/min/mg (liver, mitochondrial enzyme) [Rattus norvegicus]; 42.4 µmol/min/mg (liver, soluble, cytoplasmic, enzyme) [Rattus norvegicus]
Localisation: cytoplasm [Homo sapiens, Rattus norvegicus]; mitochondrion [Rattus norvegicus]; liver, contains isozymic forms, mitochondrial and cytosolic, of omega-amidase [Rattus norvegicus]
Source tissue: brain [Mus musculus, Homo sapiens, Rattus norvegicus]; cerebrospinal fluid [Homo sapiens]; kidney [Homo sapiens, Rattus norvegicus]; liver [Mus musculus, Rattus norvegicus]; omega-amidase is widespread, detected in various rat organs [Rattus norvegicus]; Novikoff hepatoma cell [Rattus norvegicus]
Subunits: dimer (liver, cytoplasmic enzyme, 2 * 28000) [Rattus norvegicus]
Molecular weight: 28000 Da (liver, cytoplasmic enzyme, 2 * 28000) [Rattus norvegicus]; 58000 Da (liver, cytoplasmic enzyme) [Rattus norvegicus]
pH optimum: 8.5 (assay at) [Homo sapiens, Rattus norvegicus]
Thermal stability: mitochondrial enzyme is more heat labile than the soluble enzyme [Rattus norvegicus]; 50 °C (purified mitochondrial enzyme loses activity with t1/2 of 10 min, purified soluble enzyme loses activity with t1/2 of 3 h) [Rattus norvegicus]; 60 °C (cytoplasmic and mitochondrial enzyme, 10 min: rapid loss of activity) [Rattus norvegicus]
Stability: 20-30% glycerol or 2-mercaptoethanol stabilize [Rattus norvegicus]; enzyme quite stable [Rattus norvegicus]
Storage: cytoplasmic and mitochondrial enzyme, 20% glycerol, 5 mM 2-mercaptoethanol, pH 7.2 [Rattus norvegicus]; enzyme with high specific activity, 30% glycerol, 0.8 mg protein/ml, 11 years, still active [Rattus norvegicus]
Oxidation stability: soluble enzyme, sensitive to oxidation, full activity easily regenerated by addition of 5 mM 2-mercaptoethanol [Rattus norvegicus]
Purification: liver, cytosolic and mitochondrial enzyme [Rattus norvegicus]
Renaturation: enzyme sensitive to oxidation, full activity easily regenerated in a few min by addition of 5 mM 2-mercaptoethanol [Rattus norvegicus]
Application: analysis (use of soluble omega-amidase-glutamate dehydrogenase to determine alpha-ketoglutaramate in biological samples) [Homo sapiens, Rattus norvegicus]; medicine (in patients with liver disease and encephalopathy there is a good correlation between degree of neurological dysfunction and increase in alpha-ketoglutaramate in cerebrospinal fluid, omega-amidase is suitable for determination of alpha-ketoglutaramate) [Homo sapiens]

Calderon, J.; Morett, E.; Mora, J. omega-Amidase pathway in the degradation of glutamine in Neurospora crassa (1985), J. Bacteriol., 161, 807-809.
Organisms: Neurospora crassa
Protein: wild-type strain, 74-A
Natural substrates and products: 2-oxoglutaramate + H2O -> 2-oxoglutarate + NH3 (alpha-ketoglutaramate); enzyme of glutamine-transaminase-omega-amidase pathway, role in degradation of glutamine
Inhibitors (-): 6-diazo-5-oxo-L-norleucine (DON, completely); alpha-ketosuccinamate (10 mM: 75% inhibition); no or very slight inhibition by aminooxyacetic acid, AOA
Specific activity: 0.016 µmol/min/mg
pH optimum: 8.5 (assay at)
Temperature optimum: 37 °C (assay at)

Fernald, N.J.; Ramaley, R.F. Purification and properties of dicarboxylate omega-amidase from Bacillus subtilis 168 and Thermus aquaticus YT-1 (1972), Arch. Biochem. Biophys., 153, 95-104.
Organisms: Bacillus subtilis, Bacillus subtilis 168, Thermus aquaticus, Thermus aquaticus YT-1
Protein: 168, wild-type [Bacillus subtilis, Bacillus subtilis 168]; YT-1; gram-negative extreme thermophilic bacterium [Thermus aquaticus]; YT-1 [Thermus aquaticus YT-1]
Natural substrates and products: 2-oxoglutaramate + H2O -> 2-oxoglutarate + NH3 (alpha-ketoglutaramate) [Thermus aquaticus, Bacillus subtilis]; 2-oxoglutaramate + H2O -> 2-oxoglutarate + NH3 (physiological function of omega-amidase might be hydrolysis or transfer of amide group of alpha-ketoglutarate) [Thermus aquaticus, Bacillus subtilis]
Substrates and products: asparagine + H2O -> aspartate + NH3 [Bacillus subtilis]; fumarate + H2O -> ? [Thermus aquaticus]; fumarate + hydroxylamine -> fumaryl hydroxamate + H2O (acyl transfer reaction) [Thermus aquaticus]; L-asparagine + hydroxylamine -> L-asparaginyl hydroxamate + H2O (amide transfer reaction) [Bacillus subtilis]; malate + H2O -> ? [Thermus aquaticus, Bacillus subtilis]; malate + hydroxylamine -> malyl hydroxamate + H2O (acyl transfer reaction) [Thermus aquaticus, Bacillus subtilis]; substrate specificity [Thermus aquaticus, Bacillus subtilis, Bacillus subtilis 168, Thermus aquaticus YT-1]; no reaction with monocarboxylic acids [Thermus aquaticus, Bacillus subtilis, Bacillus subtilis 168, Thermus aquaticus YT-1]; catalyzes several enzymatic reactions: amide transfer, acyl transfer, and amide hydrolysis, are consistent with acyl enzyme type of intermediate [Thermus aquaticus, Bacillus subtilis, Bacillus subtilis 168, Thermus aquaticus YT-1]; glutamine, acetamide, acetate, propionate, aspartate and glutamate not or very poor substrates [Thermus aquaticus, Bacillus subtilis, Bacillus subtilis 168, Thermus aquaticus YT-1]; catalyzes hydrolysis of dicarboxylic acid amides and the formation of hydroxamates from amides, amide transfer, of the corresponding acids, acyl transfer [Thermus aquaticus, Bacillus subtilis, Bacillus subtilis 168, Thermus aquaticus YT-1]; succinamate + H2O -> succinic acid + NH3 (amidase activity, hydrolysis proceeds at a slower rate than formation of succinyl hydroxamate in the presence of hydroxylamine) [Thermus aquaticus, Bacillus subtilis]; succinamate + hydroxylamine <=> succinyl hydroxamate + NH3 (amide transfer reaction) [Thermus aquaticus, Bacillus subtilis]; succinamide + H2O -> succinate + NH3 [Thermus aquaticus, Bacillus subtilis]; succinamide + hydroxylamine <=> succinyl hydroxamate + ? (amide transfer reaction) [Thermus aquaticus, Bacillus subtilis]; succinate + hydroxylamine <=> succinyl hydroxamate + H2O (very high substrate concentration required for acyl transfer reaction) [Thermus aquaticus, Bacillus subtilis]; succinate + hydroxylamine <=> succinyl hydroxamate + H2O (acyl transfer reaction) [Thermus aquaticus, Bacillus subtilis]; succinimide + hydroxylamine -> ? (amide transfer reaction) [Thermus aquaticus, Bacillus subtilis]; succinyl hydroxamate + H2O <=> succinate + hydroxylamine [Thermus aquaticus, Bacillus subtilis]
Cofactors: no requirement for any cofactors for hydroxamate formation [Thermus aquaticus, Bacillus subtilis]
Metals and ions: no activation by Mg2+ [Thermus aquaticus, Bacillus subtilis]; no requirement for any metal ions for hydroxamate formation [Thermus aquaticus, Bacillus subtilis]; no Mg2+ requirement for omega-amidase activity [Thermus aquaticus, Bacillus subtilis]
Activators (+): no activation by ATP or Coenzyme A [Thermus aquaticus, Bacillus subtilis]
Inhibitors (-): amide and acyl transfer activity: no inhibition by high concentrations of hydroxylamine; no inhibition by EDTA [Bacillus subtilis, Thermus aquaticus]; NH4+ (biosynthesis of omega-amidase is repressed by free ammonium ions) [Bacillus subtilis]; NH4+ (synthesis of omega-amidase is repressed by about 50%) [Thermus aquaticus]; phosphate (phosphate buffer: slightly inhibitory) [Bacillus subtilis, Thermus aquaticus]
KM: 1.3 mM for succinamate [Bacillus subtilis]; 1.34 mM for succinamate [Thermus aquaticus]; 30 mM for succinate [Thermus aquaticus]; 50 mM for hydroxylamine (with substrate succinamate) [Bacillus subtilis]; 63 mM for succinate [Bacillus subtilis]; 100 mM for hydroxylamine (with substrate succinamate) [Thermus aquaticus]
Specific activity: 10.9 µmol/min/mg [Bacillus subtilis]; 66 µmol/min/mg [Thermus aquaticus]
Molecular weight: 36000-38500 Da (gel filtration) [Thermus aquaticus]; 120000 Da (gel filtration) [Bacillus subtilis]
pH optimum: 6.5 (acyl transferase activity, sharp optimum) [Thermus aquaticus, Bacillus subtilis]; 7-9 (amide transferase activity, broad optimum) [Thermus aquaticus, Bacillus subtilis]
Temperature optimum: 37 °C (assay at) [Bacillus subtilis]; 45-56 °C (broad temperature optimum) [Bacillus subtilis]; 70 °C (assay at) [Thermus aquaticus]; 80 °C [Thermus aquaticus]
Temperature range: 25-63 °C (about 50% of maximum activity) [Bacillus subtilis]; 63-87 °C (about 50% of maximum activity) [Thermus aquaticus]
Stability: does not require mercaptoethanol or succinate for stability [Thermus aquaticus, Bacillus subtilis]
Storage: -20°C, protein concentration above 0.1 mg/ml, 0.05 M potassium phosphate, pH 7.2, 0.05 M KCl, 3 months, quite stable [Bacillus subtilis]; -20°C, protein concentration above 0.1 mg/ml, 3 months, quite stable [Thermus aquaticus]

Ramaley, R.F.; Fernald, N.; DeVries, T. Dicarboxylate omega-amidase of Bacillus subtilis-168: evidence for a membrane-associated form (1972), Arch. Biochem. Biophys., 153, 88-94.
Organisms: Bacillus subtilis, Bacillus subtilis 168
Protein: 168, wild-type [Bacillus subtilis, Bacillus subtilis 168]
Substrates and products: succinamate + hydroxylamine <=> succinyl hydroxamate + NH3 [Bacillus subtilis, Bacillus subtilis 168]; succinate + hydroxylamine <=> succinyl hydroxamate + H2O [Bacillus subtilis, Bacillus subtilis 168]
Activators (+): sodium deoxycholate (membrane-associated form) [Bacillus subtilis]; sodium lauryl sulfate (membrane-associated form) [Bacillus subtilis]; Triton X-100 (membrane-associated form) [Bacillus subtilis]
Inhibitors (-): NH4+ (biosynthesis of omega-amidase is repressed by free ammonium ions; biosynthesis of omega-amidase strongly repressed by ammonia, 0.001 M: 98% repression, 0.005 M: complete repression, ammonia has no effect on catalytic activity: succinyl hydroxamate formation) [Bacillus subtilis]
Specific activity: 0.59 µmol/min/mg [Bacillus subtilis]
Localisation: cytoplasm [Bacillus subtilis]; membrane (membrane-associated, one third to one fourth of total omega-amidase) [Bacillus subtilis]; membrane (not covalently bound to membrane) [Bacillus subtilis]
Temperature optimum: 37 °C (assay at) [Bacillus subtilis]
Purification: partial, membrane-associated, with detergents [Bacillus subtilis]

Hersh, L.B. Rat liver omega-amidase. Kinetic evidence for an acyl-enzyme intermediate (1972), Biochemistry, 11, 2251-2256.
Organisms: Rattus norvegicus
Reaction and mechanism: a monoamide of a dicarboxylate + H2O = a dicarboxylate + NH3 (kinetic evidence for an acyl-enzyme intermediate); a monoamide of a dicarboxylate + H2O = a dicarboxylate + NH3 (two-step mechanism); a monoamide of a dicarboxylate + H2O = a dicarboxylate + NH3 (acyl-enzyme mechanism); a monoamide of a dicarboxylate + H2O = a dicarboxylate + NH3 (catalytic sequence involves two steps and an acyl-enzyme intermediate); a monoamide of a dicarboxylate + H2O = a dicarboxylate + NH3 (double displacement or ping-pong mechanism)
Natural substrates and products: 2-oxoglutaramate + H2O -> 2-oxoglutarate + NH3 (alpha-ketoglutaramate); enzyme, in conjunction with glutamine transaminase comprises enzyme system previously designated glutaminase II, involved in metabolism of glutamine
Substrates and products: delta-ethyl 2-oxoglutarate + H2O -> ?; gamma-ethyl 2-oxoglutarate + H2O -> ?; glutaramate + H2O -> glutarate + NH3; glutaramate + hydroxylamine -> glutaryl hydroxamate + NH3; glutaramate + methanol -> glutarate methyl ester + hydroxylamine (methanolysis); glutaramate + methylamine -> ?; glutarate + H2O -> ?; glutarate + hydroxylamine -> glutaryl hydroxamate (acyl-transfer reaction); methyl glutarate + H2O -> ?; methyl glutarate + hydoxylamine -> glutaramate + methanol; methyl glutarate + methylamine -> ?; substrate specificity; catalyzes hydrolysis and acyl-transfer reactions with amide and monoalkyl esters of alpha-ketoglutarate, glutarate, and succinate; catalyzes methanolysis, no alcoholysis using ethanol, 2-chloroethanol, and 2,2,2-trifluoroethanol; rate of hydrolysis is decreased proportionally to the increase in hydroxaminolysis; catalyzes hydroxaminolysis and transamidation reactions with esters and amides; catalyzes hydrolysis and hydroxaminolysis; p-chlorophenyl glutarate + H2O -> ?; p-methoxyphenyl glutarate + H2O -> ?; p-methylphenyl glutarate + H2O -> ?; p-methylphenyl glutarate + hydroxylamine -> glutaramate + 4-methylphenol; p-methylphenyl glutarate + methylamine -> ?; phenyl glutarate + H2O -> ?; succinate + H2O -> ?
Activators (+): hydroxylamine (uncompetitive activation); methanol (uncompetitive activation)
Inhibitors (-): 2,2,2-Trifluoroethanol (more than 2 M: irreversible inactivation); 2-Chloroethanol (more than 2 M: irreversible inactivation); dioxane (up to 5% dioxane: no effect on hydrolysis of ethyl alpha-keto-glutarate or glutaramate, at 10% dioxane: slight, 5-10% inhibition); ethanol (more than 2 M: irreversible inactivation); methylamine (competitve inhibition, inhibits hydroxaminolysis of glutaramate and alpha-ketoglutaramate hydrolysis); no inhibition by ethylamine
KM: kinetic studies, criteria and data; 1 mM for hydroxylamine (with substrate, acyl donor: p-methylphenyl glutarate); 2 mM for Glutaramate (hydrolysis); 2 mM for p-methylphenyl glutarate (hydrolysis); 3 mM for methyl glutarate (hydrolysis); 3.7 mM for p-chlorophenyl glutarate (hydrolysis); 3.7 mM for hydroxylamine (with substrate, acyl donor: glutaramate); 4.1 mM for hydroxylamine (with substrate, acyl donor: methyl glutarate); 8 mM for p-methoxyphenyl glutarate (hydrolysis); 8 mM for phenyl glutarate (hydrolysis); 30 mM for methylamine (with substrate, acyl donor: methyl glutarate, Km for total methylamine, for free-base form of methylamine, Km is about 102 times smaller); 43 mM for methylamine (with substrate, acyl donor: glutaramate, Km for total methylamine, for free-base form of methylamine, Km is about 102 times smaller); 55 mM for methylamine (with substrate, acyl donor: p-methylphenyl glutarate, Km for total methylamine, for free-base form of methylamine, Km is about 102 times smaller); 5000 mM for methanol (with substrate, acyl donor: glutaramate)
Specific activity: 17.4 µmol/min/mg (ethyl alpha-ketoglutarate hydrolysis)
Source tissue: kidney; liver
pH optimum: 7 (p-methylphenyl glutarate hydrolysis, assay at); 7.4 (ethyl alpha-keto-glutarate hydrolysis, assay at)
Temperature optimum: 30 °C (p-methylphenyl glutarate hydrolysis and ethyl alpha-ketoglutarate hydrolysis, assay at)
Organic solvents: 2,2,2-trifluoroethanol (more than 2 M: unstable to); 2-chloroethanol (more than 2 M: unstable to); Ethanol (more than 2 M: unstable to); Methanol (more than 2 M: stable to and uncompetitive activation)

Meister, A.; Levintow, L.; Greenfield, R.E.; Abendschein, P.A. Hydrolysis and transfer reactions catalyzed by omega-amidase preparations (1955), J. Biol. Chem., 215, 441-460.
Organisms: Rattus norvegicus
Reaction and mechanism: a monoamide of a dicarboxylate + H2O = a dicarboxylate + NH3 (acyl-enzyme mechanism)
Natural substrates and products: 2-oxoglutaramate + H2O -> 2-oxoglutarate + NH3 (alpha-ketoglutaramate)
Substrates and products: 2-oxoglutaramate + H2O -> 2-oxoglutarate + NH3 (best substrate); 2-oxoglutaramate + hydroxylamine -> 2-oxoglutaryl hydroxamate + NH3 (alpha-ketoglutaramate); 2-oxosuccinamate + H2O -> 2-oxosuccinate + NH3 (alpha-ketosuccinamate); 2-oxosuccinamate + H2O -> 2-oxosuccinate + NH3 (no formation of hydroxamate from alpha-ketosuccinamate); caproamide + H2O -> caproic acid + NH3 (no hydroxamte formation); glutaramate + H2O -> glutarate + NH3; glutaramate + hydroxylamine -> glutaryl hydroxamate + NH3 (amidase activity, hydrolysis proceeds at a slower rate than formation of glutaryl hydroxamate in the presence of hydroxylamine); glutarate + hydroxylamine -> glutaryl hydroxamate (at pH 5, not at pH 7); L-isoasparagine + H2O -> L-aspartate + NH3 (poor substrate); L-isoglutamine + H2O -> L-glutamate + NH3 (poor substrate); L-leucine amide + H2O -> L-Leu + NH3 (no hydroxamte formation); L-phenylalanine amide + H2O -> L-Phe + NH3 (poor substrate, 12% compared with alpha-ketoglutaramate); substrate specificity; catalyzes hydrolysis and transfer reactions, enzyme-dicarboxylic acid complex may react either with H2O or hydroxylamine; glutamine, acetamide, propionamide, butyramide, isobutyramide, isovaleramide, oxamate, malonamate, adipamate, oxamide, adipamide, alpha-ketoadipamate, alpha-keto-DL-gamma-methylglutaramate, DL-alpha-aminomalonamate, alpha-methyl-DL-asparagine, DL-gamma-methyl-L-glutamine, alpha-methyl-DL-glutamine, DL-beta-methyl-DL-glutamine, DL-proline, DL-alanine and L-tyrosine amide: no substrates; catalyzes hydroxaminolysis and transamidation reactions with esters and amides; catalyzes hydrolysis and hydroxaminolysis; succinamate + H2O -> succinic acid + NH3 (amidase activity, hydrolysis proceeds at a slower rate than formation of succinyl hydroxamate in the presence of hydroxylamine); succinamate + hydroxylamine <=> succinyl hydroxamate + NH3 (catalyzes formation of hydroxamate much more rapidly than hydrolysis of the amide); succinate + hydroxylamine <=> succinyl hydroxamate + H2O (at pH 5, not at pH 7); succinyl hydroxamate + H2O <=> succinate + hydroxylamine; succinylmonohydroxamate + H2O <=> succinate + hydroxylamine; valeramide + H2O -> valeric acid + NH3 (poor substrate)
Cofactors: no requirement for any cofactors for hydroxamate formation
Metals and ions: no requirement for Mg2+ or Mn2+ for formation of hydroxamate
Activators (+): no activation by ATP, ADP, phosphate or arsenate
Localisation: cytoplasm
Source tissue: kidney; liver
pH optimum: 5 (hydroxamate formation, substrate glutarate or succinate); 6.5-7.5 (broad pH-optimum, substrate glutaramate or succinamate); 6.5-7.5 (hydroxaminolysis); 7 (hydrolysis and transfer reactions); 7 (substrate: succinamate or glutaramate, assay at); 8.5-9 (pH-optimum for hydroxaminolysis of alpha-ketoglutaramate); 9 (optimal for hydrolysis of alpha-ketoglutaramate or alpha-ketosuccinamate)
Purification: partial

Makar, T.K.; Nedergaard, M.; Preuss, A.; Hertz, L.; Cooper, A.J.L. Glutamine transaminase K and omega-amidase activities in primary cultures of astrocytes and neurons and in embryonic chick forebrain: marked induction of brain glutamine transaminase K at time of hatching (1994), J. Neurochem., 62, 1983-1988.
Organisms: Gallus gallus, Homo sapiens, Mus musculus, Rattus norvegicus
Protein: chicken [Gallus gallus]; human [Homo sapiens]; newborn Swiss mice [Mus musculus]
Natural substrates and products: 2-oxoglutaramate + H2O -> 2-oxoglutarate + NH3 (alpha-ketoglutaramate) [Gallus gallus, Mus musculus, Homo sapiens, Rattus norvegicus]; second enzyme of the enzyme system capable of converting glutamine to ammonia and capable of generating relatively large amounts of ammonia from glutamine, the glutaminase II pathway, glutamine transaminase, EC 2.6.1.15 plus omega-amidase, EC 3.5.1.3 pathway [Gallus gallus, Mus musculus, Homo sapiens, Rattus norvegicus]
Source tissue: astrocyte (primary cultures of astrocytes) [Gallus gallus]; astrocyte (omega-amidase activity is significantly higher in astrocytes than in neurons) [Rattus norvegicus]; astrocyte (omega-amidase activity is higher in astrocytes than in neurons) [Mus musculus]; astrocyte (omega-amidase activity is about the same in cultured chick astrocytes and neurons) [Gallus gallus]; brain [Homo sapiens]; brain (forebrain) [Gallus gallus]; brain (cerebral omega-amidase activity is relatively high at embryonic day 5 but lower between days 5 and 17, at embryonic day 23 activity rises to a maximum) [Gallus gallus]; brain (embryo brain) [Gallus gallus]; brain (lower activity in cortex than in whole brain) [Rattus norvegicus]; brain (cortex, very low activity) [Mus musculus]; choroid plexus [Rattus norvegicus]; egg [Gallus gallus]; embryo (cerebral omega-amidase activity is relatively high at embryonic day 5 but lower between days 5 and 17, at embryonic day 23 activity rises to a maximum) [Gallus gallus]; embryo (embryo brain) [Gallus gallus]; omega-amidase is widespread, detected in various rat organs [Rattus norvegicus]; neuron (omega-amidase activity is significantly higher in astrocytes than in neurons) [Rattus norvegicus]; neuron (omega-amidase activity is higher in astrocytes than in neurons) [Mus musculus]; neuron (omega-amidase activity is about the same in cultured chick astrocytes and neurons) [Gallus gallus]; neuron (primary cultures of neurons) [Gallus gallus]

Cooper, A.J.L.; Abraham, D.G.; Gelbard, A.S.; Lai, J.C.K.; Petito, C.K. High activities of glutamine transaminase K (dichlorovinylcysteine beta-lyase) and omega-amidase in the choroid plexus of rat brain (1993), J. Neurochem., 61, 1731-1741.
Organisms: Rattus norvegicus
Protein: Sprague-Dawley rat; contains isozymic forms, mitochondrial and cytosolic, of omega-amidase
Natural substrates and products: 2-oxoglutaramate + H2O -> 2-oxoglutarate + NH3 (alpha-ketoglutaramate); 2-oxosuccinamate + H2O -> 2-oxosuccinate + NH3 (alpha-ketosuccinamate); second enzyme of the enzyme system capable of converting glutamine to ammonia and capable of generating relatively large amounts of ammonia from glutamine, the glutaminase II pathway, glutamine transaminase, EC 2.6.1.15 plus omega-amidase, EC 3.5.1.3 pathway; role in cerebral glutamine metabolism; high concentrations of omega-amidase in choroid plexus and in the S1-S3 region of nephron suggest that the glutaminase II pathway may generate appreciable ammonia locally in these organs, perhaps in association with transport
Substrates and products: broad specificity
Localisation: cytoplasm; mitochondrion; distribution; liver, contains isozymic forms, mitochondrial and cytosolic, of omega-amidase
Source tissue: brain (regional activities in brain); brain (widespread in brain); choroid plexus (highest activity in brain); kidney; omega-amidase is widespread, detected in various rat organs; distribution in brain; nephron (S1-S3 region of nephron)

Hersh, L.B. Rat liver omega-amidase. Purofication and properties (1971), Biochemistry, 10, 2884-2891.
Organisms: Rattus norvegicus
Reaction and mechanism: a monoamide of a dicarboxylate + H2O = a dicarboxylate + NH3 (mechanism)
Natural substrates and products: 2-oxoglutaramate + H2O -> 2-oxoglutarate + NH3 (alpha-ketoglutaramate); conversion of glutamine into alpha-ketoglutarate and ammonia is brought about by two distinct enzymes: glutamine transaminase and omega-amidase; enzyme of glutamine-transaminase-omega-amidase pathway, role in degradation of glutamine; second enzyme of the enzyme system capable of converting glutamine to ammonia and capable of generating relatively large amounts of ammonia from glutamine, the glutaminase II pathway, glutamine transaminase, EC 2.6.1.15 plus omega-amidase, EC 3.5.1.3 pathway
Substrates and products: 2-oxoglutaramate + hydroxylamine -> 2-oxoglutaryl hydroxamate + NH3 (no hydroxaminolysis of alpha-ketoglutaramate at pH 8); 2-oxoglutaramate + methylamine -> ? (alpha-ketoglutaramate); 2-oxoglutaramate + methylamine -> ? (transamidation); 2-oxosuccinamate + H2O -> 2-oxosuccinate + NH3 (alpha-ketosuccinamate); butyl glutarate + hydoxylamine -> glutaramate + butanol (hydroxaminolysis); delta-ethyl 2-oxoglutarate + H2O -> ? (delta-ethyl alpha-ketoglutarate); delta-methyl 2-oxoglutarate + H2O -> ? (delta-methyl alpha-ketoglutarate); ethyl glutarate + H2O -> ?; ethyl glutarate + hydoxylamine -> glutaramate + ethanol (hydroxaminolysis); ethyl glutarate + methylamine -> ? (transamidation); ethyl succinate + H2O -> ?; ethyl succinate + hydoxylamine -> succinamate + ethanol (hydroxaminolysis); ethyl succinate + methylamine -> ? (transamidation); gamma-ethyl 2-oxoglutarate + H2O -> ? (gamma-methyl alpha-ketoglutarate); gamma-ethyl 2-oxoglutarate + methylamine -> ? (transamidation, poor); gamma-ethyl 2-oxoglutarate + methylamine -> ? (gamma-ethyl alpha-ketoglutarate); gamma-methyl 2-oxoglutarate + H2O -> ? (gamma-methyl alpha-ketoglutarate); gamma-methyl 2-oxoglutarate + methylamine -> ? (transamidation, very poor); glutaramate + H2O -> glutarate + NH3; glutaramate + hydroxylamine -> glutaryl hydroxamate + NH3 (hydroxaminolysis); glutaramate + methylamine -> ? (transamidation); glutarate + H2O -> ?; methyl glutarate + H2O -> ?; methyl glutarate + hydoxylamine -> glutaramate + methanol (hydroxaminolysis); methyl glutarate + methylamine -> ? (transamidation); methyl succinate + H2O -> ?; methyl succinate + hydoxylamine -> succinamate + methanol (hydroxaminolysis); methyl succinate + methylamine -> ? (transamidation); substrate specificity; broad specificity; no hydrolysis of glutamine, asparagine, N-methyl-alpha-ketoglutaramate, dimethyl glutarate, or the anilides of succinate or glutarate. No hydrolysis of N-methylsuccinamate or N-ethylsuccinamate; enzyme has esterolytic activity; hydrolyzes monomethyl and monoethyl esters of alpha-ketoglutarate, gamma-ester, glutarate, succinate, and p-chloro, p-methyl, and unsubstituted phenyl esters of glutarate; hydrolyzes monomethyl and ethyl esters of alpha-ketoglutarate, delta esters, succinate, and glutarate; catalyzes methylamide formation; no hydroxaminolysis of delta-methyl glutamate, delta-ethyl glutamate, malonate, glutamate, glutarate, aspartate, succinate, glutamine, asparagine, succinanilate, glutaranilate, alpha-ketoglutaramate N-methylsuccinamate, and N-ethylsuccinamate at pH 8; hydrolyzes monomethyl and monoethyl esters of alpha-ketoglutarate, delta-ester, glutarate, and succinate, and monopropyl ester of glutarate; catalyzes hydroxaminolysis and transamidation reactions with esters and amides; propyl glutarate + H2O -> ?; propyl glutarate + hydoxylamine -> glutaramate + propanol (hydroxaminolysis); succinamate + H2O -> succinic acid + NH3; succinamate + hydroxylamine <=> succinyl hydroxamate + NH3 (hydroxaminolysis); succinamate + methylamine -> ? (transamidation); succinate + H2O -> ?; succinyl hydroxamate + H2O <=> succinate + hydroxylamine
Metals and ions: no effect of 0.05 M NaCl, KCl, MgCl2, CaCl2, or BaCl2
Inhibitors (-): 5,5'-dithiobis-(2-nitrobenzoic acid) (0.02 mM: complete inhibition; Ellman's reagent); ethanol (0.05 M: no inhibition); Glutaramate (competitive inhibition, 10 mM glutaramate, hydrolysis of methyl alpha-ketoglutarate: 43% inhibition, hydrolysis of ethyl alpha-ketoglutarate: 34% inhibition); iodoacetamide (0.2 mM: complete inhibition); iodoacetate (0.2 mM: complete inhibition); methylamine (0.05 M methylamine: 62% inhibition); no inhibition by 0.05 M methanol, ethanol, propanol, ethylamine, propylamine, butylamine, dimethylamine, dierhylamine and triethylamine; no inhibition by EDTA; N-ethylmaleimide (0.2 mM: complete inhibition); NH4+ (0.05 M ammonia: 72% inhibition); p-mercuribenzoate (0.02 mM: complete inhibition); succinamate (competitive inhibition, 5 mM succinamate, hydrolysis of methyl alpha-ketoglutarate: 57% inhibition, hydrolysis of ethyl alpha-ketoglutarate: 42% inhibition); sulfhydryl reagents
KM: kinetic studies, criteria and data; 0.01 mM for 2-Oxoglutaramate (true Km of omega-amidase for alpha-ketoglutaramate open-chain structure may be of the order of 0.01 mM); 0.03 mM for gamma-methyl 2-oxoglutarate (hydrolysis); 0.06 mM for gamma-ethyl 2-oxoglutarate (hydrolysis); 0.2 mM for succinamate (hydrolysis); 0.7 mM for methyl succinate (hydrolysis); 0.8 mM for succinyl hydroxamate (hydrolysis); 1.8 mM for methyl glutarate (hydrolysis); 3.1 mM for Glutaramate (hydrolysis); 3.3 mM for 2-oxoglutarate (hydrolysis); 3.6 mM for hydroxylamine (hydroxaminolysis, substrate: methyl glutarate); 4 mM for hydroxylamine (hydroxaminolysis, substrate: glutaramate); 5.4 mM for hydroxylamine (hydroxaminolysis, substrate: succinamate); 6.8 mM for propyl glutarate (hydrolysis); 8 mM for methyl succinate (hydroxaminolysis); 8.3 mM for ethyl succinate (hydrolysis); 9.9 mM for ethyl glutarate (hydrolysis); 17 mM for succinamate (hydroxaminolysis); 17 mM for ethyl succinate (hydroxaminolysis); 18 mM for propyl glutarate (hydroxaminolysis); 25 mM for Glutaramate (hydroxaminolysis); 31 mM for ethyl glutarate (hydroxaminolysis); 52 mM for methyl glutarate (hydroxaminolysis)
Specific activity: 11.7 µmol/min/mg
Localisation: microsome
Source tissue: liver
Subunits: dimer (liver, 2 * 27000-28000, two subunits may be nonidentical, high-speed sedimentation equilibrium in the presence of 7 M guanidine hydrochloride or 7 M urea containing 0.1 M 2-mercaptoethanol)
Molecular weight: 58000 Da (liver, high-speed sedimentation equilibrium and amino-acid analysis)
pH optimum: 8.5 (assay at)
Temperature optimum: 30 °C (assay at)
pH stability: 4 (20 min, 90% loss of activity); 5 (20 min, 32% loss of activity); 6-10 (20 min, 30°C, stable between, no irreversible inactivation)
Thermal stability: 50 °C (30 min, 0.02 M Tris-HCl, pH 8.5, no loss of activity); 60 °C (5 min, 70% loss of activity)
Storage: 3°C, 1 mM dithiothreitol, 2 weeks, less than 10% activity lost